A mathematical model (Arabidopsis thaliana)

Compartments: def (size 1)

Species
- cCOP1c: initial 0.3269
- cCOP1d: initial 0.2566
- cCOP1n: initial 0.65
- cE3: initial 0.1503
- cE3_m: initial 0.2991
- cE3n: initial 0.0286
- cE4: initial 0.207
- cE4_m: initial 0.1012
- cEC: initial 0.0709
- cEG: initial 0.0041
- cG: initial 0.0196
- cG_m: initial 0.1017
- cL: initial 0.506
- cLUX: initial 0.576
- cLUX_m: initial 0.1012
- cL_m: initial 1.0151
- cLm: initial 0.0788
- cNI: initial 0.0697
- cNI_m: initial 0.0731
- cP: initial 0.956
- cP7: initial 0.1167
- cP7_m: initial 0.4016
- cP9: initial 0.0238
- cP9_m: initial 0.0658
- cT: initial 0.0435
- cT_m: initial 0.0977
- cZG: initial 0.0755
- cZTL: initial 0.2505

Reactions
1. cL_m_trscr: (nothing) => cL_m
   modifiers: cNI, cP, cP7, cP9, cT
   rate = def * function_4_cL_m_trscr(L, a, cNI, cP, cP7, cP9, cT, def, g1, n1, q1)
2. cL_m_degr: cL_m => (nothing)
   modifier: cL_m
   rate = def * function_4_cL_m_degr_L(m1, L, m2, cL_m, def)
3. cL_trsl: (nothing) => cL
   modifiers: cL_m
   rate = def * function_4_cL_trsl(L, cL_m, def, p1, p2)
4. cL_degr: cL => (nothing)
   modifier: cL
   rate = def * function_4_cL_degr_1(c, cL, def, g3, m3, p3)
5. cL_modif: (nothing) => cLm
   modifiers: cL
   rate = def * function_4_cL_modif_1(c, cL, def, g3, p3)
6. cLm_degr: cLm => (nothing)
   modifier: cLm
   rate = def * function_4_cLm_degr_1(cLm, def, m4)
7. cP_trsl: (nothing) => cP
   modifier: cP
   rate = def * function_4_cP_trsl(D, cP, def, p7)
8. cP_degr: cP => (nothing)
   modifier: cP
   rate = def * function_4_cP_degr(L, cP, def, m11)
9. cP9_m_trscr: (nothing) => cP9_m
   modifiers: cEC, cL, cP
   rate = def * function_4_cP9_m_trscr_1(L, cEC, cL, cP, def, e, g8, g9, n4, n7, q3)
10. cP9_m_degr: cP9_m => (nothing)
   modifier: cP9_m
   rate = def * function_4_cP9_m_degr_1(cP9_m, def, m12)
11. cP9_trsl: (nothing) => cP9
   modifiers: cP9_m
   rate = def * function_4_cP9_trsl_1(cP9_m, def, p8)
12. cP9_degr: cP9 => (nothing)
   modifier: cP9
   rate = def * function_4_cP9_degr(D, cP9, def, m13, m22)
13. cP7_m_trscr: (nothing) => cP7_m
   modifiers: cL, cLm, cP9
   rate = def * function_4_cP7_m_trscr_1(cL, cLm, cP9, def, e, f, g10, g11, n8, n9)
14. cP7_m_degr: cP7_m => (nothing)
   modifier: cP7_m
   rate = def * function_4_cP7_m_degr_1(cP7_m, def, m14)
15. cP7_trsl: (nothing) => cP7
   modifiers: cP7_m
   rate = def * function_4_cP7_trsl_1(cP7_m, def, p9)
16. cP7_degr: cP7 => (nothing)
   modifier: cP7
   rate = def * function_4_cP7_degr(D, cP7, def, m15, m23)
17. cNI_m_trscr: (nothing) => cNI_m
   modifiers: cLm, cP7
   rate = def * function_4_cNI_m_trscr_1(b, cLm, cP7, def, e, g12, g13, n10, n11)
18. cNI_m_degr: cNI_m => (nothing)
   modifier: cNI_m
   rate = def * function_4_cNI_m_degr_1(cNI_m, def, m16)
19. cNI_trsl: (nothing) => cNI
   modifiers: cNI_m
   rate = def * function_4_cNI_trsl_1(cNI_m, def, p10)
20. cNI_degr: cNI => (nothing)
   modifier: cNI
   rate = def * function_4_cNI_degr(D, cNI, def, m17, m24)
21. cT_m_trscr: (nothing) => cT_m
   modifiers: cEC, cL
   rate = def * function_4_cT_m_trscr(cEC, cL, def, e, g4, g5, n2)
22. cT_m_degr: cT_m => (nothing)
   modifier: cT_m
   rate = def * function_4_cT_m_degr_1(cT_m, def, m5)
23. cT_trsl: (nothing) => cT
   modifiers: cT_m
   rate = def * function_4_cT_trsl_1(cT_m, def, p4)
24. cT_degr: cT => (nothing)
   modifiers: cZG, cZTL, cT
   rate = def * function_4_cT_degr(D, cT, cZG, cZTL, def, m6, m7, m8, p5)
25. cE4_m_trscr: (nothing) => cE4_m
   modifiers: cEC, cL
   rate = def * function_4_cLUX_m_trscr(cEC, cL, def, e, g2, g6, n13)
26. cE4_m_degr: cE4_m => (nothing)
   modifier: cE4_m
   rate = def * function_4_cE4_m_degr_1(cE4_m, def, m34)
27. cE4_trsl: (nothing) => cE4
   modifiers: cE4_m
   rate = def * function_4_cE4_trsl_1(cE4_m, def, p23)
28. cE4_degr: cE4 => (nothing)
   modifiers: cCOP1d, cCOP1n, cE3n, cLUX, cE4
   rate = def * function_4_cE4_degr_1(cCOP1d, cCOP1n, cE3n, cE4, cLUX, def, m35, m36, m37, p21, p25, p26)
29. cE3_m_trscr: (nothing) => cE3_m
   modifiers: cL
   rate = def * function_4_cE3_m_trscr_1(cL, def, e, g16, n3)
30. cE3_m_degr: cE3_m => (nothing)
   modifier: cE3_m
   rate = def * function_4_cE3_m_degr_1(cE3_m, def, m26)
31. cE3_trsl: (nothing) => cE3
   modifiers: cE3_m
   rate = def * function_4_cE3_trsl_1(cE3_m, def, p16)
32. cE3_degr: cE3 => (nothing)
   modifiers: cCOP1c, cE3
   rate = def * function_4_cE3_degr_1(cCOP1c, cE3, def, m9)
33. cE3n_import: cE3 => cE3n
   modifiers: cE3, cE3n
   rate = def * function_4_cE3n_import_1(cE3, cE3n, def, p19, p20)
34. cE3n_degr: cE3n => (nothing)
   modifiers: cCOP1d, cCOP1n, cE4, cG, cLUX, cE3n
   rate = def * function_4_cE3n_degr_1(cCOP1d, cCOP1n, cE3n, cE4, cG, cLUX, def, m19, m29, m30, m36, m37, p17, p21, p25, p26, p28, p29)
35. cLUX_m_trscr: (nothing) => cLUX_m
   modifiers: cEC, cL
   rate = def * function_4_cLUX_m_trscr(cEC, cL, def, e, g2, g6, n13)
36. cLUX_m_degr: cLUX_m => (nothing)
   modifier: cLUX_m
   rate = def * function_4_cLUX_m_degr_1(cLUX_m, def, m34)
37. cLUX_trsl: (nothing) => cLUX
   modifiers: cLUX_m
   rate = def * function_4_cLUX_trsl_1(cLUX_m, def, p27)
38. cLUX_degr: cLUX => (nothing)
   modifiers: cCOP1d, cCOP1n, cE3n, cE4, cLUX
   rate = def * function_4_cLUX_degr_1(cCOP1d, cCOP1n, cE3n, cE4, cLUX, def, m36, m37, m39, p21, p25, p26)
39. cCOP1c_trsl: (nothing) => cCOP1c
   rate = def * function_4_cCOP1c_trsl_1(def, n5)
40. cCOP1c_degr: cCOP1c => (nothing)
   modifier: cCOP1c
   rate = def * function_4_cCOP1c_degr(L, cCOP1c, def, m27, p15)
41. cCOP1n_import: cCOP1c => cCOP1n
   modifier: cCOP1c
   rate = def * function_4_cCOP1n_import_1(cCOP1c, def, p6)
42. cCOP1n_degr: cCOP1n => (nothing)
   modifier: cCOP1n
   rate = def * function_4_cCOP1n_degr(L, cCOP1n, def, m27, p15)
43. cCOP1d_activ: cCOP1n => cCOP1d
   modifiers: cP, cCOP1n
   rate = def * function_4_cCOP1d_activ(L, cCOP1n, cP, def, n14, n6)
44. cCOP1d_degr: cCOP1d => (nothing)
   modifier: cCOP1d
   rate = def * function_4_cCOP1d_degr(D, cCOP1d, def, m31, m33)
45. cG_m_trscr: (nothing) => cG_m
   modifiers: cEC, cL, cP
   rate = def * function_4_cG_m_trscr_1(L, cEC, cL, cP, def, e, g14, g15, n12, q2)
46. cG_m_degr: cG_m => (nothing)
   modifier: cG_m
   rate = def * function_4_cG_m_degr_1(cG_m, def, m18)
47. cG_trsl: (nothing) => cG
   modifiers: cG_m
   rate = def * function_4_cG_trsl_1(cG_m, def, p11)
48. cG_degr: cG => (nothing)
   modifiers: cE3n, cG
   rate = def * function_4_cG_degr_1(cE3n, cG, def, m19, p17, p28, p29)
49. cG_cZTL_assoc: cG + cZTL <=> cZG
   modifiers: cG, cZG, cZTL
   rate = def * function_4_cG_cZTL_assoc(D, L, cG, cZG, cZTL, def, p12, p13)
50. cZTL_trsl: (nothing) => cZTL
   rate = def * function_4_cZTL_trsl_1(def, p14)
51. cZTL_degr: cZTL => (nothing)
   modifier: cZTL
   rate = def * function_4_cZTL_degr_1(cZTL, def, m20)
52. cZG_degr: cZG => (nothing)
   modifier: cZG
   rate = def * function_4_cZG_degr_1(cZG, def, m21)
53. cG_cE3_assoc: cE3 + cG => cEG
   modifiers: cE3, cG
   rate = def * function_4_cG_cE3_assoc_1(cE3, cG, def, p17)
54. cEG_degr: cEG => (nothing)
   modifiers: cCOP1c, cCOP1d, cCOP1n, cE3n, cG, cEG
   rate = def * function_4_cEG_degr_1(cCOP1c, cCOP1d, cCOP1n, cE3n, cEG, cG, def, m10, m19, m9, p17, p18, p28, p29, p31)
55. cEC_form: (nothing) => cEC
   modifiers: cCOP1d, cCOP1n, cE3n, cE4, cLUX
   rate = def * function_4_cEC_form_1(cCOP1d, cCOP1n, cE3n, cE4, cLUX, def, m36, m37, p21, p25, p26)
56. cEC_degr: cEC => (nothing)
   modifiers: cCOP1d, cCOP1n, cE3n, cEG, cG, cEC
   rate = def * function_4_cEC_degr(L, cCOP1d, cCOP1n, cE3n, cEC, cEG, cG, d, def, g7, m10, m19, m32, m36, m37, m9, p17, p18, p24, p28, p29, p31)

Rules and equations
- step1 = stepFunction(time, offsetStep1, amplitudeStep1, phaseStep1, pulseDurationStep1, cyclePeriodStep1, rampDurationStep1)
- L = step1
- D = 1 - L

Functions
- function_4_cLUX_m_trscr(cEC, cL, def, e, g2, g6, n13) = n13 * g2 / (cEC + g2) * g6^e / (cL^e + g6^e) / def
- function_4_cL_degr_1(c, cL, def, g3, m3, p3) = (m3 * cL + p3 * cL^c / (cL^c + g3^c)) / def
- function_4_cL_modif_1(c, cL, def, g3, p3) = p3 * cL^c / (cL^c + g3^c) / def
- function_4_cLm_degr_1(cLm, def, m4) = m4 * cLm / def
- function_4_cP9_m_degr_1(cP9_m, def, m12) = m12 * cP9_m / def
- function_4_cP9_trsl_1(cP9_m, def, p8) = p8 * cP9_m / def
- function_4_cP7_m_trscr_1(cL, cLm, cP9, def, e, f, g10, g11, n8, n9) = (n8 * (cLm + cL)^e / ((cLm + cL)^e + g10^e) + n9 * cP9^f / (cP9^f + g11^f)) / def
- function_4_cP7_m_degr_1(cP7_m, def, m14) = m14 * cP7_m / def
- function_4_cP7_trsl_1(cP7_m, def, p9) = p9 * cP7_m / def
- function_4_cNI_m_trscr_1(b, cLm, cP7, def, e, g12, g13, n10, n11) = (n10 * cLm^e / (cLm^e + g12^e) + n11 * cP7^b / (cP7^b + g13^b)) / def
- function_4_cNI_m_degr_1(cNI_m, def, m16) = m16 * cNI_m / def
- function_4_cNI_trsl_1(cNI_m, def, p10) = p10 * cNI_m / def
- function_4_cT_m_trscr(cEC, cL, def, e, g4, g5, n2) = n2 * g4 / (cEC + g4) * g5^e / (cL^e + g5^e) / def
- function_4_cT_m_degr_1(cT_m, def, m5) = m5 * cT_m / def
- function_4_cT_trsl_1(cT_m, def, p4) = p4 * cT_m / def
- function_4_cE4_m_degr_1(cE4_m, def, m34) = m34 * cE4_m / def
- function_4_cE4_trsl_1(cE4_m, def, p23) = p23 * cE4_m / def
- function_4_cE4_degr_1(cCOP1d, cCOP1n, cE3n, cE4, cLUX, def, m35, m36, m37, p21, p25, p26) = (m35 * cE4 + p25 * cE4 * cE3n - p21 * p25 * cE4 * cE3n / (p26 * cLUX + p21 + m37 * cCOP1d + m36 * cCOP1n)) / def
- function_4_cE3_m_trscr_1(cL, def, e, g16, n3) = n3 * g16^e / (cL^e + g16^e) / def
- function_4_cE3_m_degr_1(cE3_m, def, m26) = m26 * cE3_m / def
- function_4_cE3_trsl_1(cE3_m, def, p16) = p16 * cE3_m / def
- function_4_cE3_degr_1(cCOP1c, cE3, def, m9) = m9 * cE3 * cCOP1c / def
- function_4_cE3n_import_1(cE3, cE3n, def, p19, p20) = (p19 * cE3 - p20 * cE3n) / def
- function_4_cE3n_degr_1(cCOP1d, cCOP1n, cE3n, cE4, cG, cLUX, def, m19, m29, m30, m36, m37, p17, p21, p25, p26, p28, p29) = (m29 * cE3n * cCOP1n + m30 * cE3n * cCOP1d + p25 * cE4 * cE3n - p21 * p25 * cE4 * cE3n / (p26 * cLUX + p21 + m37 * cCOP1d + m36 * cCOP1n) + p17 * cE3n * p28 * cG / (p29 + m19 + p17 * cE3n)) / def
- function_4_cLUX_m_degr_1(cLUX_m, def, m34) = m34 * cLUX_m / def
- function_4_cLUX_trsl_1(cLUX_m, def, p27) = p27 * cLUX_m / def
- function_4_cLUX_degr_1(cCOP1d, cCOP1n, cE3n, cE4, cLUX, def, m36, m37, m39, p21, p25, p26) = (m39 * cLUX + p26 * cLUX * p25 * cE4 * cE3n / (p26 * cLUX + p21 + m37 * cCOP1d + m36 * cCOP1n)) / def
- function_4_cCOP1c_trsl_1(def, n5) = n5 / def
- function_4_cCOP1n_import_1(cCOP1c, def, p6) = p6 * cCOP1c / def
- function_4_cG_m_degr_1(cG_m, def, m18) = m18 * cG_m / def
- function_4_cL_m_degr_L(m1, L, m2, cL_m, def) = (m1 * L + m2) * cL_m / def
- function_4_cG_trsl_1(cG_m, def, p11) = p11 * cG_m / def
- function_4_cG_degr_1(cE3n, cG, def, m19, p17, p28, p29) = (m19 * cG + p28 * cG - p29 * p28 * cG / (p29 + m19 + p17 * cE3n)) / def
- function_4_cZTL_trsl_1(def, p14) = p14 / def
- function_4_cZTL_degr_1(cZTL, def, m20) = m20 * cZTL / def
- function_4_cZG_degr_1(cZG, def, m21) = m21 * cZG / def
- function_4_cG_cE3_assoc_1(cE3, cG, def, p17) = p17 * cE3 * cG / def
- function_4_cEG_degr_1(cCOP1c, cCOP1d, cCOP1n, cE3n, cEG, cG, def, m10, m19, m9, p17, p18, p28, p29, p31) = (m9 * cEG * cCOP1c + p18 * cEG - p31 * (p18 * cEG + p17 * cE3n * p28 * cG / (p29 + m19 + p17 * cE3n)) / (m9 * cCOP1n + m10 * cCOP1d + p31)) / def
- function_4_cEC_form_1(cCOP1d, cCOP1n, cE3n, cE4, cLUX, def, m36, m37, p21, p25, p26) = p26 * cLUX * p25 * cE4 * cE3n / (p26 * cLUX + p21 + m37 * cCOP1d + m36 * cCOP1n) / def
- stepFunction(t, offset, amplitude, phase, pulseDuration, cyclePeriod, rampDuration) = offset + 0.5 * amplitude * (1 + tanh(cyclePeriod * ((t + phase) / cyclePeriod - floor((t + phase) / cyclePeriod)) / rampDuration)) - 0.5 * amplitude * (1 + tanh((cyclePeriod * ((t + phase) / cyclePeriod - floor((t + phase) / cyclePeriod)) - pulseDuration) / rampDuration)) + 0.5 * amplitude * (1 + tanh((cyclePeriod * ((t + phase) / cyclePeriod - floor((t + phase) / cyclePeriod)) - cyclePeriod) / rampDuration))
- function_4_cL_m_trscr(L, a, cNI, cP, cP7, cP9, cT, def, g1, n1, q1) = (L * q1 * cP + n1 * g1^a / ((cP9 + cP7 + cNI + cT)^a + g1^a)) / def
- function_4_cL_trsl(L, cL_m, def, p1, p2) = cL_m * (p1 * L + p2) / def
- function_4_cP_trsl(D, cP, def, p7) = p7 * D * (1 - cP) / def
- function_4_cP_degr(L, cP, def, m11) = m11 * cP * L / def
- function_4_cP9_m_trscr_1(L, cEC, cL, cP, def, e, g8, g9, n4, n7, q3) = (L * q3 * cP + (n4 + n7 * cL^e / (cL^e + g9^e)) * g8 / (cEC + g8)) / def
- function_4_cP9_degr(D, cP9, def, m13, m22) = (m13 + m22 * D) * cP9 / def
- function_4_cP7_degr(D, cP7, def, m15, m23) = (m15 + m23 * D) * cP7 / def
- function_4_cNI_degr(D, cNI, def, m17, m24) = (m17 + m24 * D) * cNI / def
- function_4_cT_degr(D, cT, cZG, cZTL, def, m6, m7, m8, p5) = ((m6 + m7 * D) * cT * (p5 * cZTL + cZG) + m8 * cT) / def
- function_4_cCOP1c_degr(L, cCOP1c, def, m27, p15) = m27 * cCOP1c * (1 + p15 * L) / def
- function_4_cCOP1n_degr(L, cCOP1n, def, m27, p15) = m27 * cCOP1n * (1 + p15 * L) / def
- function_4_cCOP1d_activ(L, cCOP1n, cP, def, n14, n6) = (n6 * L * cP * cCOP1n + n14 * cCOP1n) / def
- function_4_cCOP1d_degr(D, cCOP1d, def, m31, m33) = m31 * (1 + m33 * D) * cCOP1d / def
- function_4_cG_m_trscr_1(L, cEC, cL, cP, def, e, g14, g15, n12, q2) = (L * q2 * cP + n12 * g14 / (cEC + g14) * g15^e / (cL^e + g15^e)) / def
- function_4_cG_cZTL_assoc(D, L, cG, cZG, cZTL, def, p12, p13) = (p12 * L * cZTL * cG - p13 * D * cZG) / def
- function_4_cEC_degr(L, cCOP1d, cCOP1n, cE3n, cEC, cEG, cG, d, def, g7, m10, m19, m32, m36, m37, m9, p17, p18, p24, p28, p29, p31) = (m36 * cCOP1n * cEC + m37 * cCOP1d * cEC + m32 * cEC * (1 + p24 * L * (p28 * cG / (p29 + m19 + p17 * cE3n) + (p18 * cEG + p17 * cE3n * p28 * cG / (p29 + m19 + p17 * cE3n)) / (m9 * cCOP1n + m10 * cCOP1d + p31))^d / ((p28 * cG / (p29 + m19 + p17 * cE3n) + (p18 * cEG + p17 * cE3n * p28 * cG / (p29 + m19 + p17 * cE3n)) / (m9 * cCOP1n + m10 * cCOP1d + p31))^d + g7^d))) / def

Parameters
n1 = 2.6; n2 = 0.64; n3 = 0.29; n4 = 0.07; n5 = 0.23; n6 = 20; n7 = 0.2; n8 = 0.5; n9 = 0.2; n10 = 0.4; n11 = 0.6; n12 = 12.5
n13 = 1.3; n14 = 0.1; g1 = 0.1; g2 = 0.01; g3 = 0.6; g4 = 0.01; g5 = 0.15; g6 = 0.3; g7 = 0.6; g8 = 0.01; g9 = 0.3; g10 = 0.5
g11 = 0.7; g12 = 0.2; g13 = 1; g14 = 0.004; g15 = 0.4; g16 = 0.3; m1 = 0.3; m2 = 0.24; m3 = 0.2; m4 = 0.2; m5 = 0.3; m6 = 0.3
m7 = 0.7; m8 = 0.4; m9 = 1.1; m10 = 1; m11 = 1; m12 = 1; m13 = 0.32; m14 = 0.4; m15 = 0.7; m16 = 0.5; m17 = 0.5; m18 = 3.4
m19 = 0.2; m20 = 0.6; m21 = 0.08; m22 = 0.1; m23 = 1.8; m24 = 0.1; m25 = 1.8; m26 = 0.5; m27 = 0.1; m28 = 20; m29 = 5; m30 = 3
m31 = 0.3; m32 = 0.2; m33 = 13; m34 = 0.6; m35 = 0.3; m36 = 0.1; m37 = 0.8; m38 = 0.5; m39 = 0.3; a = 2; b = 2; c = 2
d = 2; e = 2; f = 2; p1 = 0.13; p2 = 0.27; p3 = 0.1; p4 = 0.56; p5 = 4; p6 = 0.6; p7 = 0.3; p8 = 0.6; p9 = 0.8
p10 = 0.54; p11 = 0.51; p12 = 3.4; p13 = 0.1; p14 = 0.14; p15 = 3; p16 = 0.62; p17 = 4.8; p18 = 4; p19 = 1; p20 = 0.1; p21 = 1
p22 = 0.5; p23 = 0.37; p24 = 10; p25 = 8; p26 = 0.3; p27 = 0.8; p28 = 2; p29 = 0.1; p30 = 0.9; p31 = 0.1; q1 = 1.2; q2 = 1.56
q3 = 2.8; E34 = 1; Gn = 1; EGn = 1; offsetStep1 = 0; amplitudeStep1 = 1; phaseStep1 = 0; pulseDurationStep1 = 12; cyclePeriodStep1 = 24; rampDurationStep1 = 0.05

Events
- event_0: when time > 314, set offsetStep1 = 1, amplitudeStep1 = 0

This is Flis2015 - Plant clock gene circuit (P2011.1.2 PLM_71 ver 1) (BioModels BIOMD0000000597).

Organism: Arabidopsis thaliana
Publication: PMID 26468131
Annotated as: GO:0042752

Flis2015 - Plant clock gene circuit (P2011.1.2 PLM_71 ver 1)
This model is described in the article:
Defining the robust behaviour of the plant clock gene circuit with absolute RNA timeseries and open infrastructure.
Flis A, Fernández AP, Zielinski T, Mengin V, Sulpice R, Stratford K, Hume A, Pokhilko A, Southern MM, Seaton DD, McWatters HG, Stitt M, Halliday KJ, Millar AJ.
Open Biol 2015 Oct; 5(10):
Abstract:
Our understanding of the complex, transcriptional feedback loops in the circadian clock mechanism has depended upon quantitative, timeseries data from disparate sources. We measure clock gene RNA profiles in Arabidopsis thaliana seedlings, grown with or without exogenous sucrose, or in soil-grown plants and in wild-type and mutant backgrounds. The RNA profiles were strikingly robust across the experimental conditions, so current mathematical models are likely to be broadly applicable in leaf tissue. In addition to providing reference data, unexpected behaviours included co-expression of PRR9 and ELF4, and regulation of PRR5 by GI. Absolute RNA quantification revealed low levels of PRR9 transcripts (peak approx. 50 copies cell(-1)) compared with other clock genes, and threefold higher levels of LHY RNA (more than 1500 copies cell(-1)) than of its close relative CCA1. The data are disseminated from BioDare, an online repository for focused timeseries data, which is expected to benefit mechanistic modelling. One data subset successfully constrained clock gene expression in a complex model, using publicly available software on parallel computers, without expert tuning or programming. We outline the empirical and mathematical justification for data aggregation in understanding highly interconnected, dynamic networks such as the clock, and the observed design constraints on the resources required to make this approach widely accessible.
cL_m_degr, param m1, modified to ensure light rate > dark rate.